MNXR157628: Galactolipid galactosyltransferase(20:5(5Z,8Z,11Z,14Z,17Z)/16:0)

Reaction: 1,2-Diacyl-sn-glycerol(14:0/16:3(6Z,9Z,12Z)) (MNXM1091501) + Digalactosyl-diacylglycerol(20:5(5Z,8Z,11Z,14Z,17Z)/16:0) (MNXM1092844) = 1,2-Diacyl-3-O-galactosyl-sn-glycerol(14:0/16:3(6Z,9Z,12Z)) (MNXM1093365) + 1,2-Diacyl-3-O-galactosyl-sn-glycerol(20:5(5Z,8Z,11Z,14Z,17Z)/16:0) (MNXM1093377)
Not balanced or not checked.
Compounds:
- 1,2-Diacyl-sn-glycerol(14:0/16:3(6Z,9Z,12Z)) (MNXM1091501; biggM:12dgr140163n4)
- Digalactosyl-diacylglycerol(20:5(5Z,8Z,11Z,14Z,17Z)/16:0) (MNXM1092844; biggM:dgdg205n3160)
- 1,2-Diacyl-3-O-galactosyl-sn-glycerol(14:0/16:3(6Z,9Z,12Z)) (MNXM1093365; biggM:mgdg140163n4)
- 1,2-Diacyl-3-O-galactosyl-sn-glycerol(20:5(5Z,8Z,11Z,14Z,17Z)/16:0) (MNXM1093377; biggM:mgdg205n3160)

The same reaction in each source database:
- BiGG GGGT_EPA_PALM_13_h (Galactolipid galactosyltransferase(20:5(5Z,8Z,11Z,14Z,17Z)/16:0)): Digalactosyl-diacylglycerol(20:5(5Z,8Z,11Z,14Z,17Z)/16:0) + 1,2-Diacyl-sn-glycerol(14:0/16:3(6Z,9Z,12Z)) = 1,2-Diacyl-3-O-galactosyl-sn-glycerol(20:5(5Z,8Z,11Z,14Z,17Z)/16:0) + 1,2-Diacyl-3-O-galactosyl-sn-glycerol(14:0/16:3(6Z,9Z,12Z))
